A) Calculated pathway for Cu(L3) migration along the azatriene framework after (L3)CuH migratory insertion
Preparation of 1,4-Diamines by Enantio- and Diastereoselective Cu–Josiphos–Catalyzed Reductive Couplings of Azatrienes and Imines. Regiodivergence Enabled by Catalyst Structure and Reagent Tailoring. Pengfei Zhou, et al. J Am Chem Soc. 2025 Aug 13;147(32). PMC12340725, F1

A) Calculated pathway for Cu(L3) migration along the azatriene framework after (L3)CuH migratory insertion. B) Examination of calculated imine addition transition states TS-I through TS-V from additions via IN-1, IN-2, and IN-4. C) The calculated lowest energy pathway for imine addition, TS-VI, by reaction of azomethine ylide IN-3. D) Calculated higher energy potential competing transition states via the Cu–N axis diastereomer (TS-VII), which affords the same major product stereoisomer, or via TS-VIII, TS-IX, or TS-X, which lead to product diastereomers or enantiomer. E) Energy decomposition analysis for the calculated azomethine ylide transition states and SE2’ addition transition state TS-IV reveals that the lowest energy TS-VI possesses the greatest dispersion and electrostatic attractive forces between the N-phosphinoyl imine and Josiphos L3 (van der Waals forces, most significantly London dispersion forces, illustrated for TS-VI in green). Energies calculated for R1, R3 = H, R2 = Ph

Candidate Homo sapiens genes, from OCR of the figure and alias matching: AR, CUL3, TSIX
